Kinetic measurements of one enzymatic reaction
Legionella pneumophila: enzyme, lpg0940 (Q5ZWZ3), RAB1B (Q9H0U4), RAB1B (Q9H0U4), lpg0940 (Q5ZWZ3). Source: Reversible phosphocholination of Rab proteins by Legionella pneumophila effector proteins (PMID 22307087).
  forward direction

Reaction: O-Phosphocholine-Rab1b-mantGppNHp + LidA <-> Enzyme-ligand complex (SABIO-RK)